Pathway: LPS lipid A biosynthesis
Organism: Pectobacterium carotovorum subsp. carotovorum (strain PC1)

Class: Bacterial outer membrane biogenesis

Member: Bifunctional protein GlmU, gene glmU (PC1_4260), UniProt C6DJH5, EC 2.7.7.23, 2.3.1.157
  alpha-D-glucosamine 1-phosphate + acetyl-CoA = N-acetyl-alpha-D-glucosamine 1-phosphate + CoA + H(+) [RHEA:13725]
  N-acetyl-alpha-D-glucosamine 1-phosphate + UTP + H(+) = UDP-N-acetyl-alpha-D-glucosamine + diphosphate [RHEA:13509]
  Cofactors: Mg(2+)
  Location: Cytoplasm
  Function: Catalyzes the last two sequential reactions in the de novo biosynthetic pathway for UDP-N-acetylglucosamine (UDP-GlcNAc). The C-terminal domain catalyzes the transfer of acetyl group from acetyl coenzyme A to glucosamine-1-phosphate (GlcN-1-P) to produce N-acetylglucosamine-1-phosphate (GlcNAc-1-P), which is converted into UDP-GlcNAc by the transfer of uridine 5-monophosphate (from uridine 5-triphosphate), a reaction catalyzed by the N-terminal domain.
  Evidence for the pathway: by sequence model
